MNXR197313: reaction in the MetaNetX namespace

Reaction: Isovaleraldoxime = isovaleronitrile + H2O
Mass and charge balanced.
EC numbers: 4.3.1

The same reaction in each source database:
- SABIO-RK 6868: Isovaleraldoxime = H2O + Isovaleronitrile
